A microbial biotransformation rule
1-Methyl-2-oxo derivative -> Acetate + RH
Aerobic Likelihood: Likely
EAWAG-BBD Reaction(s):
- Acetylpyruvate (CC(=O)CC(=O)C([O-])=O) + H2O => Acetate (CC([O-])=O) + Pyruvate (CC(=O)C([O-])=O); catalysed by acetylpyruvate hydrolase (EC 3.7.1.6); reference: Davey JF, Ribbons DW. J Biol Chem (1975) 250(10): 3826-30.
- 4-iso-Propylcatechol (CC(C)c1ccc(O)c(O)c1) => Pyruvate (CC(=O)C([O-])=O) + 3-Methyl-2-butanone (CC(C)C(C)=O); catalysed by no enzyme named; rule bt0351: vic-Dihydroxybenzenoid to 2-Oxopent-4-enoate derivative + Carboxylate; reference: Toyama T, Momotani N, Ogata Y, Miyamori Y, Inoue D, Sei K, Mori K, Kikuchi S, Ike M. Appl Environ Microbiol (2010) 76(20): 6733-40.
Comments:
This rule is a continuation of the extradiol (meta) ring cleavage pathway and handles all 2-oxopent-4-enoate derivatives produced by bt0351. It includes hydration of the C4-C5 double bond (bt0021) to form a 4-hydroxy-2-oxopentanoate derivative and subsequent aldolytic cleavage (bt0043) of the C3-C4 bond to yield, in the case where C4 is unsubstituted, pyruvate and acetate derivatives. If C4 does contain a functional group, pyruvate and ketone derivatives will be formed. 5-Chloro-2-oxopent-4-enoate follows this pathway and produces pyruvate and chloroacetate, which undergoes hydrolytic dehalogenation (bt0022) to yield glycolate. This rule also handles intermediates, such as appropriate compounds with -OH on C4.
Enzymes whose known reactions match this rule in silico (enviLink): fumarylpyruvate hydrolase (EC 3.7.1.-); acetylpyruvate hydrolase (EC 3.7.1.6); 2-hydroxy-4-(2-oxo-1,3-dihydro-2H-inden-1-ylidene)-but-2-enoate hydratase-aldolase (EC 4.1.2.-); 5-Chloro-4-hydroxy-2-oxopentanate aldolase (EC 4.1.3.-); 4-hydroxy-2-oxovalerate aldolase (EC 4.1.3.39).

Rule bt0352: 2-Oxopent-4-enoate derivative -> Pyruvate derivative + Acetaldehyde or Ketone.